MNXR175730: NADH: rubredoxin oxidoreductase

Reaction: NADH + 2 Oxidized-Rubredoxins = H(+) + 2 Reduced-Rubredoxins + NAD(+)
Mass and charge balanced.
Compounds:
- NADH (MNXM10; chebi:57945), C21H27N7O14P2, charge -2, SMILES NC(=O)C1=CN([C@@H]2O[C@H](COP(=O)([O-])OP(=O)([O-])OC[C@H]3O[C@@H](N4C=NC5=C4N=CN=C5N)[C@H](O)[C@@H]3O)[C@@H](O)[C@H]2O)C=CC1
- Oxidized-Rubredoxins (MNXM739055; seedM:cpd27750), Fe*8, charge 3, SMILES [*][*][Fe+3]([*][*])([*][*])[*][*]
- H(+) (MNXM1; mnx:PROTON), H, charge 1, SMILES [H+]
- Reduced-Rubredoxins (MNXM739107; seedM:cpd28075), Fe*8, charge 2, SMILES [*][*][Fe+2]([*][*])([*][*])[*][*]
- NAD(+) (MNXM8; chebi:57540), C21H26N7O14P2, charge -1, SMILES NC(=O)C1=CC=C[N+]([C@@H]2O[C@H](COP(=O)([O-])OP(=O)([O-])OC[C@H]3O[C@@H](N4C=NC5=C4N=CN=C5N)[C@H](O)[C@@H]3O)[C@@H](O)[C@H]2O)=C1
EC numbers: 1.18.1.1 (rubredoxin--NAD(+) reductase)

The same reaction in each source database:
- ModelSEED rxn20793 (NADH: rubredoxin oxidoreductase; DPNH-rubredoxin reductase; NADH-rubredoxin oxidoreductase; NADH-rubredoxin reductase; RUBREDOXIN--NAD+-REDUCTASE-RXN.c; dihydronicotinamide adenine dinucleotide-rubredoxin reductase; reduced nicotinamide adenine dinucleotide-rubredoxin reductase; rubredoxin reductase; rubredoxin-NAD reductase; rubredoxin-NAD+ reductase; rubredoxin-nicotinamide adenine dinucleotide reductase; rubredoxin:NAD+ oxidoreductase): NAD + H+ + 2 Reduced-Rubredoxins = NADH + 2 Oxidized-Rubredoxins
